Organism: Homo sapiens

Ligands in cell-cell communication lists:
CALCA (Calcitonin gene-related peptide 1): listed by CellPhoneDB v5, ICELLNET (via LIANA), ICELLNET v2, LIANA consensus, OmniPath ligrecextra; Signaling by Calcitonin; ligand-receptor; PMID 9620797, 15361343
CALCB (Calcitonin gene-related peptide 2): listed by CellPhoneDB v5, ICELLNET v2, OmniPath ligrecextra; Signaling by Calcitonin; ligand-receptor; PMID 9620797, 15361343
IAPP (Islet amyloid polypeptide): listed by ICELLNET v2; PMID 15361343

Receptor: CALCRL+RAMP1